# cobimetinib
Type: synthetic organic, approved drug

Targets:
- mitogen-activated protein kinase kinase 1 [MAP2K1] (allosteric modulator, negative, selective; pIC50 9.1; human; PMID 24900486)
- mitogen-activated protein kinase kinase 2 [MAP2K2] (allosteric modulator, negative, selective; pIC50 6.7; human; PMID 24900486)
- mitogen-activated protein kinase kinase 7 [MAP2K7] (allosteric modulator, negative; pIC50 5.0; human; PMID 24900486)